Caption: A, of the expression of 11 genes of the flowering pathway measured after 3 weeks of vernalization at late collection time. The gradation from light to dark indicates the altitudinal gradient from high to low. Altitude of origin strongly correlated with the first principal component (PC1; r = 0.814) and weakly with the second principal component (PC2; r = 0.059). B, of 21 edges (correlation between gene pairs) of the vernalization pathway of all gene expression data combined (i.e. all vernalization treatments and collection times). The gradation from light to dark indicates the altitudinal gradient from high to low. Altitude of origin strongly correlates with the first principal component (PC1; r = −0.514) and the second principal component (PC2; r = −0.333).
Paper: Gene Regulatory Variation Mediates Flowering Responses to Vernalization along an Altitudinal Gradient in Arabidopsis. Léonie Suter, et al. Plant Physiol. 2014 Dec;166(4):1928-1942. PMC4256870, F5
Pathway figure: A,  of the expression of 11 genes of the flowering pathway measured after 3 weeks of vernalization at late collection time
